MNXR101185: Lysophospholipase L2 (2-acylglycerophosphoethanolamine, n-C14:1)

Reaction: glycerophosphatidylethanolamine (MNXM1364224) + (9E)-tetradecenoic acid (MNXM1364443) = 2-Acyl-sn-glycero-3-phosphoethanolamine (n-C14:1) (MNXM3447) + H2O (WATER)
Mass and charge balanced.
Compounds:
- glycerophosphatidylethanolamine (MNXM1364224; chebi:52330), C5H14NO6P, charge 0, SMILES NCCOP(=O)(O)OCC(O)CO
- (9E)-tetradecenoic acid (MNXM1364443; chebi:131381), C14H26O2, charge 0, SMILES CCCC/C=C/CCCCCCCC(=O)O
- 2-Acyl-sn-glycero-3-phosphoethanolamine (n-C14:1) (MNXM3447; biggM:2agpe141), C19H38NO7P, charge 0, SMILES CCCCCCC=CCCCCCC(=O)OCC(O)COP(=O)([O-])OCC[NH3+]
- H2O (WATER; mnx:WATER), H2O, charge 0, SMILES [H]O[H]

The same reaction in each source database:
- BiGG LPLIPAL2E141 (Lysophospholipase L2 (2-acylglycerophosphoethanolamine, n-C14:1)): Sn-Glycero-3-phosphoethanolamine + H+ + Tetradecenoate (n-C14:1) = 2-Acyl-sn-glycero-3-phosphoethanolamine (n-C14:1) + H2O H2O
